Organism: Bartonella vinsonii (Rochalimaea vinsonii)

Sub-pathway: isocitrate from oxaloacetate
Step 1 of 2: Citrate synthase, gene gltA, UniProt P51036, EC 2.3.3.16
  oxaloacetate + acetyl-CoA + H2O = citrate + CoA + H(+) [RHEA:16845]

Pathway: tricarboxylic acid cycle (carbohydrate metabolism) in Bartonella vinsonii (Rochalimaea vinsonii).
